CsoR - Bacillales
Bacillales, RegPrecise 3

Biological process: Copper resistance
Effector: Copper ion, (Cu+)
Regulator family: CsoR
Regulator type: Transcription factor
Regulation mode: repressor
Genomes: Bacillus clausii KSM-K16 (3 genes); Oceanobacillus iheyensis HTE831 (4 genes); Bacillus subtilis subsp. subtilis str. 168 (3 genes); Bacillus cereus ATCC 14579 (2 genes); Geobacillus kaustophilus HTA426 (3 genes); Bacillus halodurans C-125 (2 genes); Bacillus licheniformis DSM 13 (2 genes); Bacillus pumilus SAFR-032 (2 genes); Paenibacillus sp. JDR-2 (7 genes); Bacillus amyloliquefaciens FZB42 (2 genes); Anoxybacillus flavithermus WK1 (3 genes)
Most common sites: ATACCCATTACCGGTAT, ATACCCTACAGGGGTAT, ATACCCCTATAGGGTAT, ATACCCCACTAGGGTAT, ATACCTGACGGGGGTAT, ATACCCCAACGAAGTAT

Regulated gene orthologs, most conserved first:
- copA (Copper-translocating P-type ATPase (EC 3.6.3.4)): 11 of 11 genomes (ABC3231, OB1142, BSU33500, BC3730, GK0902, BH0557, BLi03553, BPUM_3021, Pjdr2_2774, RBAM_030680, Aflv_1218)
- copZ (Copper insertion chaperone and transporter component): 11 of 11 genomes (ABC2443, OB1143, BSU33510, BC3731, GK0903, BH0556, BLi03554, BPUM_3022, Pjdr2_5323, RBAM_030690, Aflv_1219)
- ydhK (Hypothetical protein): 4 of 11 genomes (ABC3339, OB1140, BSU05790, Pjdr2_3012)
- csoR (Transcriptional repressor of copper utilisation, RcnR family): 4 of 11 genomes (OB1141, GK0901, Pjdr2_5324, Aflv_1217)
- yoxB (Hypothetical protein): 1 of 11 genomes (Pjdr2_3013)
